11 reactions in ModelSEED biochemistry, ordered through shared intermediates.

1. unnamed reaction (rxn41585): Pyruvate + (2E,5S,6E,8E,10E)-1-aminododeca-2,6,8,10-tetraen-5-ol <=> L-Alanine + (2E,5S,6E,8E,10E)-5-hydroxydodeca-2,6,8,10-tetraenal. EC 2.6.1.ae; dG'0 0.3 +/- 0.5 kcal/mol (eQuilibrator)
2. unnamed reaction (rxn44792): NADH + 5 NADPH + 12 H+ + 6 Malonyl-CoA <=> 4 H2O + NAD + 5 NADP + 6 CoA + 6 CO2 + (2E,5S,6E,8E,10E)-5-hydroxydodeca-2,6,8,10-tetraenal. EC 2.3.1.ci
3. unnamed reaction (rxn43811): (2E,5S,6E,8E,10E)-1-aminododeca-2,6,8,10-tetraen-5-ol <=> (3Z,5S,6E,8E,10E)-1-aminododeca-3,6,8,10-tetraen-5-ol. dG'0 0.0 +/- 0.0 kcal/mol (eQuilibrator)
4. unnamed reaction (rxn43047): O2 + FADH2 + (3Z,5S,6E,8E,10E)-1-aminododeca-3,6,8,10-tetraen-5-ol => H2O + FAD + (1E,3S,4Z)-7-amino-1-{3-[(1E)-prop-1-en-1-yl]oxiran-2-yl}hepta-1,4-dien-3-ol
5. unnamed reaction (rxn45591): O2 + FADH2 + (1E,3S,4Z)-7-amino-1-{3-[(1E)-prop-1-en-1-yl]oxiran-2-yl}hepta-1,4-dien-3-ol => H2O + FAD + (1S,2Z)-5-amino-1-(3-{3-[(1E)-prop-1-en-1-yl]oxiran-2-yl}oxiran-2-yl)pent-2-en-1-ol
6. unnamed reaction (rxn47057): FAD + (1S,2Z)-5-amino-1-(3-{3-[(1E)-prop-1-en-1-yl]oxiran-2-yl}oxiran-2-yl)pent-2-en-1-ol <=> FADH2 + 2-(3-{3-[(1E)-prop-1-en-1-yl]oxiran-2-yl}oxiran-2-yl)-5,6-dihydro-1H-pyridin-2-ol
7. unnamed reaction (rxn41164): 2-(3-{3-[(1E)-prop-1-en-1-yl]oxiran-2-yl}oxiran-2-yl)-5,6-dihydro-1H-pyridin-2-ol => H2O + H+ + 2-(3-{3-[(1E)-prop-1-en-1-yl]oxiran-2-yl}oxiran-2-yl)-5,6-dihydropyridine
8. unnamed reaction (rxn44474): Acetylcysteine + 2-(3-{3-[(1E)-prop-1-en-1-yl]oxiran-2-yl}oxiran-2-yl)-5,6-dihydropyridine <=> (2R)-3-{[1-(5,6-dihydropyridin-2-yl)-2-hydroxy-2-{3-[(1E)-prop-1-en-1-yl]oxiran-2-yl}ethyl]sulfanyl}-2-acetamidopropanoate
9. unnamed reaction (rxn46466): H+ + (2R)-3-{[1-(5,6-dihydropyridin-2-yl)-2-hydroxy-2-{3-[(1E)-prop-1-en-1-yl]oxiran-2-yl}ethyl]sulfanyl}-2-acetamidopropanoate <=> N-[(3R)-6-(5,6-dihydropyridin-2-yl)-7-hydroxy-8-[(2E)-1-hydroxybut-2-en-1-yl]-2-oxo-1,5-oxathiocan-3-yl]acetamide
10. unnamed reaction (rxn47965): Acceptor + N-[(3R)-6-(5,6-dihydropyridin-2-yl)-7-hydroxy-8-[(2E)-1-hydroxybut-2-en-1-yl]-2-oxo-1,5-oxathiocan-3-yl]acetamide <=> H2O + Donor-H2 + N-[(3R)-8-[(2E)-but-2-enoyl]-6-(5,6-dihydropyridin-2-yl)-2-oxo-4,8-dihydro-3H-1,5-oxathiocin-3-yl]acetamide
11. unnamed reaction (rxn41420): H+ + N-[(3R)-8-[(2E)-but-2-enoyl]-6-(5,6-dihydropyridin-2-yl)-2-oxo-4,8-dihydro-3H-1,5-oxathiocin-3-yl]acetamide => coelimycin P1

These steps belong to the MetaCyc pathway coelimycin P1 biosynthesis.
Classes: Polyketide Biosynthesis; Secondary Metabolite Biosynthesis